Left side:
- (2S)-2-[(E)-{[(2R,3S,4R,5R)-2,3,4,5-tetrahydroxyoxan-2-yl]methylidene}amino]pentanedioate: CHEBI:228150; formula C11H15NO9, charge -2; SMILES O=C([O-])CC[C@H](/N=C/[C@@]1(O)OC[C@@H](O)[C@@H](O)[C@@H]1O)C(=O)[O-]
- H2O [water]: CHEBI:15377; formula H2O, charge 0; SMILES O
- H(+) [hydron]: CHEBI:15378; formula H, charge 1; SMILES [H+]
Right side:
- 2-dehydro-D-glucose [2-dehydro-D-glucopyranose]: CHEBI:16609; formula C6H10O6, charge 0; SMILES O=C1C(O)O[C@H](CO)[C@@H](O)[C@@H]1O
- L-glutamate [L-glutamate(1−)]: CHEBI:29985; formula C5H8NO4, charge -1; SMILES [NH3+][C@@H](CCC(=O)[O-])C(=O)[O-]
Reaction SMILES (left to right): O=C([O-])CC[C@H](/N=C/[C@@]1(O)OC[C@@H](O)[C@@H](O)[C@@H]1O)C(=O)[O-].[H]O[H].[H+]>>O=C1C(O)O[C@H](CO)[C@@H](O)[C@@H]1O.[NH3+][C@@H](CCC(=O)[O-])C(=O)[O-]
Status: approved, chemically balanced.

Literature: PMID:14568004, PMID:12506967

These participants make up RHEA:77839: (2S)-2-[(E)-{[(2R,3S,4R,5R)-2,3,4,5-tetrahydroxyoxan-2-yl]methylidene}amino]pentanedioate + H2O + H(+) = 2-dehydro-D-glucose + L-glutamate
Comment: RHEA:77839 part of RHEA:77831 This reaction may occur spontaneously. Published in: Horiuchi, T., Kurokawa, T. and Saito, N. Purification and properties of fructosyl-amino acid oxidase from Corynebacterium sp. 2-4-1. Agr Biol Chem Tokyo 53 (1989) 103–110. DOI: 10.1080/00021369.1989.10869245
Specific form of: an (E)-{[(2R,3S,4R,5R)-2,3,4,5-tetrahydroxyoxan-2-yl]methylidene}amine + H2O + H(+) = an aliphatic amine + 2-dehydro-D-glucose (RHEA:77795)
